# Extracellular exosome
Organism: Homo sapiens
Source: UniProt location, location

Members (22):
- ABCB6, ANXA1, ASAH2, BAG6, CD63, CD9, EPCIP, GARS1, HDGF, HNRNPA2B1, IL1B, MYOC, NSUN2, PDCD6IP, PKD1, PKD2, PKHD1, SDC1, SDCBP, TIMD4, TMEM98, YBX1